Alanine, aspartate and glutamate metabolism in Escherichia coli
Subsystem of Escherichia_coli_MG1655_HMOs (BioModels MODEL2405300001), a genome-scale metabolic model of Escherichia coli. It holds 26 reactions and 39 genes.
The model assigns no subsystems; reactions are grouped by the KEGG pathway of their KEGG reaction, so a group may be only a fragment of its pathway.

1. L-asparaginase (ASNNpp), EC 3.5.1.1, 3.5.1.38, 3.5.5.4
   L-Asparagine + H2O -> L-Aspartate + Ammonium  (periplasm)
   Genes: NP_417432.1
   Rhea 21016, 21017; KEGG R00485; MetaNetX MNXR96056

2. Aspartate racemase (ASPR), EC 5.1.1.13
   D-Aspartate <-> L-Aspartate  (cytosol)
   Genes: NP_417317.1
   Rhea 14973, 14974; KEGG R00491; MetaNetX MNXR96097

3. Adenylosuccinate synthase (ADSS), EC 6.3.4.4
   L-Aspartate + GTP + IMP -> N6-(1,2-Dicarboxyethyl)-AMP + GDP + 2 H+ + Phosphate  (cytosol)
   Genes: NP_418598.1
   Rhea 15753, 15754; KEGG R01135; MetaNetX MNXR95495

4. Adenylsuccinate lyase (ADSL1r), EC 4.3.2.2
   N6-(1,2-Dicarboxyethyl)-AMP <-> AMP + Fumarate  (cytosol)
   Genes: NP_415649.1
   Rhea 16853, 16854; KEGG R01083; MetaNetX MNXR95493

5. Argininosuccinate lyase (ARGSL), EC 4.3.2.1
   N(omega)-(L-Arginino)succinate <-> L-Arginine + Fumarate  (cytosol)
   Genes: NP_417640.1 or NP_418395.1
   Rhea 24020, 24021; KEGG R01086; MetaNetX MNXR138059

6. Argininosuccinate synthase (ARGSS), EC 6.3.4.5
   L-Aspartate + ATP + L-Citrulline -> AMP + N(omega)-(L-Arginino)succinate + H+ + Diphosphate  (cytosol)
   Genes: NP_417640.1 or NP_418395.1
   Rhea 10932, 10933; KEGG R01954; MetaNetX MNXR138060

7. Asparagine synthase (glutamine-hydrolysing) (ASNS1), EC 6.3.5.4
   L-Aspartate + ATP + L-Glutamine + H2O -> AMP + L-Asparagine + L-Glutamate + H+ + Diphosphate  (cytosol)
   Genes: NP_415200.1
   Rhea 12228, 12229; KEGG R00578; MetaNetX MNXR96059

8. L-asparaginase (ASNN), EC 3.5.1.1, 3.5.1.38, 3.5.5.4
   L-Asparagine + H2O -> L-Aspartate + Ammonium  (cytosol)
   Genes: NP_415349.1 or NP_416281.1
   Rhea 21016, 21017; KEGG R00485; MetaNetX MNXR96056

9. Asparagine synthetase (ASNS2), EC 6.3.1.1, 6.3.5.4
   L-Aspartate + ATP + Ammonium -> AMP + L-Asparagine + H+ + Diphosphate  (cytosol)
   Genes: NP_415200.1 or NP_418200.1
   Rhea 11372, 11373; KEGG R00483; MetaNetX MNXR96060

10. Aspartate carbamoyltransferase (ASPCT), EC 2.1.3.2
   L-Aspartate + Carbamoyl phosphate -> N-Carbamoyl-L-aspartate + H+ + Phosphate  (cytosol)
   Genes: NP_418666.1 or (NP_418665.1 and NP_418666.1)
   Rhea 20013, 20014; KEGG R01397; MetaNetX MNXR96080

11. L-aspartase (ASPT), EC 4.3.1.1
   L-Aspartate -> Fumarate + Ammonium  (cytosol)
   Genes: NP_418562.4
   Rhea 16601, 16602; KEGG R00490; MetaNetX MNXR96099

12. Aspartate transaminase (ASPTA), EC 2.6.1.1
   2-Oxoglutarate + L-Aspartate <-> L-Glutamate + Oxaloacetate  (cytosol)
   Genes: NP_415133.1 or NP_415448.1 or NP_418478.1
   Rhea 21824, 21825; KEGG R00355; MetaNetX MNXR96079

13. L-alanine transaminase (ALATA_L), EC 2.6.1.2
   2-Oxoglutarate + L-Alanine <-> L-Glutamate + Pyruvate  (cytosol)
   Genes: NP_416793.1 or NP_416880.1
   Rhea 19453, 19454; KEGG R00258; MetaNetX MNXR95698

14. Glutamine synthetase (GLNS), EC 6.3.1.2
   ATP + L-Glutamate + Ammonium -> ADP + L-Glutamine + H+ + Phosphate  (cytosol)
   Genes: NP_415813.4 or NP_418306.1
   Rhea 16169, 16170; KEGG R00253; MetaNetX MNXR100024

15. Carbamoyl-phosphate synthase (glutamine-hydrolysing) (CBPS), EC 6.3.5.5
   2 ATP + L-Glutamine + H2O + Bicarbonate -> 2 ADP + Carbamoyl phosphate + L-Glutamate + 2 H+ + Phosphate  (cytosol)
   Genes: NP_414573.1 or NP_414574.1 or (NP_414573.1 and NP_414574.1)
   Rhea 18633, 18634; KEGG R00575; MetaNetX MNXR96485

16. Glutamate Decarboxylase (GLUDC), EC 4.1.1.15
   L-Glutamate + H+ -> 4-Aminobutanoate + CO2  (cytosol)
   Genes: NP_416010.1 or NP_417974.1
   Rhea 17785, 17786; KEGG R00261; MetaNetX MNXR95942

17. 4-aminobutyrate transaminase (ABTA), EC 2.6.1.19
   4-Aminobutanoate + 2-Oxoglutarate -> L-Glutamate + Succinic semialdehyde  (cytosol)
   Genes: NP_415818.1 or NP_417148.1
   Rhea 23352, 23353; KEGG R01648; MetaNetX MNXR95186

18. Glutamate dehydrogenase  NAD (GLUDxi), EC 1.4.1.2, 1.4.1.3, 1.4.1.4
   L-Glutamate + H2O + NAD+ <-> 2-Oxoglutarate + H+ + NADH + Ammonium  (cytosol)
   Genes: NP_416275.1
   Rhea 15133, 15134; KEGG R00243; MetaNetX MNXR100085

19. Glutamate dehydrogenase (NADP) (GLUDy), EC 1.4.1.13, 1.4.1.3, 1.4.1.4
   L-Glutamate + H2O + NADP+ <-> 2-Oxoglutarate + H+ + NADPH + Ammonium  (cytosol)
   Genes: NP_416275.1 or (NP_417679.2 and NP_417680.1)
   Rhea 11612, 11613; KEGG R00248; MetaNetX MNXR100086

20. Glutamate synthase (NADPH) (GLUSy), EC 1.4.1.13
   2-Oxoglutarate + L-Glutamine + H+ + NADPH -> 2 L-Glutamate + NADP+  (cytosol)
   Genes: NP_416963.1 or NP_417354.1 or NP_417363.2 or (NP_417679.2 and NP_417680.1)
   Rhea 15501, 15502; KEGG R00114; MetaNetX MNXR100291

21. Succinate-semialdehyde dehydrogenase (NAD) (SSALx), EC 1.2.1.16, 1.2.1.24
   H2O + NAD+ + Succinic semialdehyde -> 2 H+ + NADH + Succinate  (cytosol)
   Genes: NP_416042.2 or NP_417147.1
   Rhea 13217, 13218; KEGG R00713; MetaNetX MNXR104540

22. Succinate-semialdehyde dehydrogenase (NADP) (SSALy), EC 1.2.1.16, 1.2.1.79
   H2O + NADP+ + Succinic semialdehyde -> 2 H+ + NADPH + Succinate  (cytosol)
   Genes: NP_416042.2 or NP_417147.1
   Rhea 13213, 13214; KEGG R00714; MetaNetX MNXR104541

23. Glutaminase (GLUN), EC 1.4.1.13, 1.4.7.1, 3.5.1.2, 3.5.1.38, 4.3.3.6, 6.3.4.2, 6.3.5.2, 6.3.5.4, 6.3.5.5
   L-Glutamine + H2O -> L-Glutamate + Ammonium  (cytosol)
   Genes: NP_415018.1 or NP_416041.1 or NP_416326.1
   Rhea 15889, 15890; KEGG R00256; MetaNetX MNXR100030

24. Glutamine phosphoribosyldiphosphate amidotransferase (GLUPRT), EC 2.4.2.14
   L-Glutamine + H2O + 5-Phospho-alpha-D-ribose 1-diphosphate -> L-Glutamate + Diphosphate + 5-Phospho-beta-D-ribosylamine  (cytosol)
   Genes: NP_416815.1
   Rhea 14905, 14906; KEGG R01072; MetaNetX MNXR100287

25. Glutaminase (GLUNpp), EC 1.4.1.13, 1.4.7.1, 3.5.1.2, 3.5.1.38, 4.3.3.6, 6.3.4.2, 6.3.5.2, 6.3.5.4, 6.3.5.5
   L-Glutamine + H2O -> L-Glutamate + Ammonium  (periplasm)
   Genes: NP_417432.1
   Rhea 15889, 15890; KEGG R00256; MetaNetX MNXR100030

26. 1-pyrroline-5-carboxylate dehydrogenase (P5CD), EC 1.2.1.88, 1.5.1.12
   1-Pyrroline-5-carboxylate + 2 H2O + NAD+ -> L-Glutamate + H+ + NADH  (cytosol)
   Genes: NP_415534.1
   Rhea 16417, 16418; KEGG R00707; MetaNetX MNXR102301